A KEGG ortholog group

## Pathways
  Virion - Herpesvirus (map03266)
  Cytokine-cytokine receptor interaction (map04060)
  Viral protein interaction with cytokine and cytokine receptor (map04061)
  Herpes simplex virus 1 infection (map05168)

## Diseases
  Diffuse large B-cell lymphoma, not otherwise specified (H02434)

## Functional classification
  KEGG Orthology (KO) > Brite Hierarchies > Protein families: signaling and cellular processes > Cytokine receptors
  KEGG Orthology (KO) > Brite Hierarchies > Protein families: signaling and cellular processes > CD molecules
  Cytokine receptors > Tumor necrosis factor receptors > TNF receptor superfamily
  CD molecules > Proteins

The ortholog described above: tumor necrosis factor receptor superfamily member 14
KEGG ortholog K05152
Symbol: TNFRSF14, HVEM, CD270

## Genes in model organisms
  Homo sapiens (human): TNFRSF14
  Mus musculus (house mouse): Tnfrsf14
  Rattus norvegicus (rat): Tnfrsf14
  Danio rerio (zebrafish): tnfrsf14, zgc:153631, zgc:153759, 798191

## Cross-references
  GO: 0005031

## References
  Montgomery RI et al. Herpes simplex virus-1 entry into cells mediated by a novel member of the TNF/NGF receptor family. Cell 87:427-36 (1996) PMID:8898196
